1,2-linoleoylphosphatidylcholine
organism not stated, Comparative Toxicogenomics Database, MeSH C002448

Interactions in context:
- [1,2-linoleoylphosphatidylcholine co-treated with S-Adenosylmethionine] inhibits the reaction [LEP protein results in increased abundance of Hydrogen Peroxide] (PMID 16996477)
